# CDKN1B
Type: protein
Organism: Homo sapiens
Identifier: P46527
Protein name: Cyclin-dependent kinase inhibitor 1B

Curated causal relations that act on it:
1. TGFB1 (Transforming growth factor beta-1 proprotein) increases the expression of CDKN1B (indirect).
  Evidence (PMID 17283133; Homo sapiens): In normal primary endometrial epithelial cells (eecs), tgfbeta directly induced a dose-dependent increase in p27 protein levels and its nuclear localization
2. PPM1G (Protein phosphatase 1G) up-regulates the activity of CDKN1B by dephosphorylation at Thr198 (PGLRRRQt).
  Evidence (PMID 27822412; Homo sapiens): By using genomic phosphatase screening, we identified a PPM family phosphatase, PPM1G, which could reduce p27 phosphorylation at T198. Functionally, ectopic expression of PPM1G enhanced p27 protein stability and delayed cell cycle progression from G1 to S phase.
3. PTPN11 (Tyrosine-protein phosphatase non-receptor type 11) up-regulates the activity of CDKN1B by dephosphorylation.
  Evidence (PMID 19066472; in vitro): Moreover, SHP-2 was strongly activated on G-CSF stimulation and specifically dephosphorylated p27(Kip1) in vitro. Most importantly, we could illustrate that SHP-2 modulates p27 (Kip1) stability and contributes to p27 (Kip1)-mediated cell cycle progression.
4. ATM (Serine-protein kinase ATM) stabilizes CDKN1B by phosphorylation at Ser140 (PKTDPSDsQTGLAEQ).
  Evidence (PMID 27611996; Homo sapiens): We also uncovered that ATM phosphorylates p27Kip1 on a previously uncharacterized residue (Ser-140), which leads to its stabilization after induction of DNA double-strand breaks.
5. CAMK1 (Calcium/calmodulin-dependent protein kinase type 1) up-regulates the activity of CDKN1B by phosphorylation at Thr198 (PGLRRRQt), Thr157 (GIRKRPAtDDSSTQN).
  Evidence (PMID 23707388; Mus musculus): We also demonstrate that i) CaMKI phosphorylates p27 at Thr157and Thr198 in human cells and at Thr170and Thr197in mouse cells to modulate its subcellular localization; Collectively, these results suggest that CaMKI is involved in mediating G1 progression by promoting cyclin D1/cdk4 complex formation through site-specific p27 phosphorylation in human lung epithelia.
  Evidence (PMID 23707388; Mus musculus): We also demonstrate that i) CaMKI phosphorylates p27 at Thr157and Thr198 in human cells and at Thr170and Thr197in mouse cells to modulate its subcellular localization;
6. CDK6 (Cyclin-dependent kinase 6) up-regulates CDKN1B by phosphorylation at Ser10 (NVRVSNGsPSLERMD).
  Evidence (PMID 16160006; Homo sapiens): Phosphorylation on ser-10 is the major site of phosphorylation in resting cells, takes place at the g(0)-g1 phase and leads to protein stability.p27(kip1) was phosphorylated by v-cyclin-cdk6 predominantly on ser10, which enhances its cytoplasmic localization.
7. DYRK1A (Dual specificity tyrosine-phosphorylation-regulated kinase 1A) up-regulates the activity of CDKN1B by phosphorylation at Ser10 (NVRVSNGsPSLERMD).
  Evidence (PMID 24806449; Homo sapiens): DYRK1A phosphorylates p27 Kip1 at Ser10 in primary neurons and in vivo. Thus, our results identify DYRK1A as the predominant kinase that phosphorylates and stabilizes p27Kip1 during neuronal differentiation.
8. DYRK1B (Dual specificity tyrosine-phosphorylation-regulated kinase 1B) up-regulates CDKN1B by phosphorylation at Ser10 (NVRVSNGsPSLERMD).
  Evidence (PMID 15546868; Mus musculus): Mirk phosphorylates p27 at ser-10, thus stabilizing p27 and blocking its nuclear export and degradation
9. ERK1/2 (protein family: MAPK3, MAPK1) up-regulates CDKN1B by phosphorylation at Ser10 (NVRVSNGsPSLERMD), Ser178 (EENVSDGsPNAGSVE).
  Evidence (PMID 10831586; Homo sapiens): Phosphorylation on ser-10 of kip1 is the major site of phosphorylation in resting cells, takes place at the g(0)-g1 phase and leads to protein stability.
  Evidence (PMID 10831586; Homo sapiens): Indeed, p27kip1 was phosphorylated by p42 mapk (erk2) in vitrothese results suggest that ser(10) is the major site of phosphorylation of p27(kip1) and that phosphorylation at this site, like that at thr(187), contributes to regulation of p27(kip1) stability.
10. GSK3B (Glycogen synthase kinase-3 beta) stabilizes CDKN1B by phosphorylation at Ser160 (KRPATDDsSTQNKRA), Ser161 (RPATDDSsTQNKRAN).
  Evidence (PMID 21439087; Homo sapiens): GSK-3β phosphorylates p27 Kip1 at S160 and S161, resulting in increased p27 Kip1 stability [ xref ].
11. HIPK2 (Homeodomain-interacting protein kinase 2) up-regulates CDKN1B by phosphorylation at Ser10 (NVRVSNGsPSLERMD).
  Evidence (PMID 21715331; Homo sapiens): Homeodomain-interacting protein kinase-2 stabilizes p27(kip1) by its phosphorylation at serine 10 and contributes to cell motility
12. MAPK1 (Mitogen-activated protein kinase 1) up-regulates CDKN1B by phosphorylation at Ser10 (NVRVSNGsPSLERMD), Ser178 (EENVSDGsPNAGSVE).
  Evidence (PMID 10831586; Homo sapiens): Phosphorylation on ser-10 of kip1 is the major site of phosphorylation in resting cells, takes place at the g(0)-g1 phase and leads to protein stability.
  Evidence (PMID 10831586; Homo sapiens): Indeed, p27kip1 was phosphorylated by p42 mapk (erk2) in vitrothese results suggest that ser(10) is the major site of phosphorylation of p27(kip1) and that phosphorylation at this site, like that at thr(187), contributes to regulation of p27(kip1) stability.
13. PRKAA1 (5'-AMP-activated protein kinase catalytic subunit alpha-1) stabilizes CDKN1B by phosphorylation at Thr198 (PGLRRRQt).
  Evidence (PMID 30033086; Mus musculus): P27Kip1-Mediated Cell Survival Is Dependent on AMPK-Specific Thr198 Phosphorylation AMPK-dependent phosphorylation of p27Kip1 on Thr198 promotes p27Kip1 protein stability, resulting in more autophagy and less apoptosis.
14. RPS6KA1 (Ribosomal protein S6 kinase alpha-1) up-regulates the activity of CDKN1B by phosphorylation at Thr198 (PGLRRRQt).
  Evidence (PMID 19470470; Homo sapiens): As for other PI3K effectors, RSK1 phosphorylates p27 at T198. RSK1 overexpression increases p27pT198, p27-cyclin D1-Cdk4 complexes, and p27 stability.
15. UHMK1 (Serine/threonine-protein kinase Kist) up-regulates CDKN1B by phosphorylation at Ser10 (NVRVSNGsPSLERMD).
  Evidence (PMID 10831586; Homo sapiens): Hkis is a nuclear protein that binds the c-terminal domain of p27(kip1) and phosphorylates it on s10 in vitro and in vivo, promoting its nuclear export to the cytoplasm.Phosphorylation at serine 10, a major phosphorylation site of p27(kip1), increases its protein stability
  Evidence (PMID 12093740; Homo sapiens): Hkis is a nuclear protein that binds the c-terminal domain of p27(kip1) and phosphorylates it on s10 in vitro and in vivo, promoting its nuclear export to the cytoplasm.Phosphorylation at serine 10, a major phosphorylation site of p27(kip1), increases its protein stability
16. BRCA1 (Breast cancer type 1 susceptibility protein) increases the expression of CDKN1B by transcriptional regulation (indirect).
  Evidence (PMID 16331276; Homo sapiens, breast cancer cell): We identified a foxa1 binding site within the brca1-responsive element of the p27(kip1) promoter and showed that foxa1 activated the promoter alone and in conjunction with brca1.
17. FOXA1 (Hepatocyte nuclear factor 3-alpha) increases the expression of CDKN1B by transcriptional regulation (indirect).
  Evidence (PMID 16331276; Homo sapiens, breast cancer cell): We identified a foxa1 binding site within the brca1-responsive element of the p27(kip1) promoter and showed that foxa1 activated the promoter alone and in conjunction with brca1.
18. FOXO (protein family: FOXO6, FOXO3, FOXO4, FOXO1) up-regulates the quantity of CDKN1B by transcriptional regulation.
  Evidence (PMID 10783894; Mus musculus): AFX transcriptionally activates p27kip1, resulting in increased protein levels.
19. FOXO1 (Forkhead box protein O1) increases the expression of CDKN1B by transcriptional regulation.
  Evidence (PMID 30519351; Homo sapiens, PANC-1 cell): To date , we have found that TNC regulates the transcriptional activity of FOXO1. And p27Kip1 is one of the transcriptional targets of FOXO1 (Fig. 5A). We speculated that TNC could regulate the binding of FOXO1 to the CDKN1B promoter.
20. FOXO3 (Forkhead box protein O3) up-regulates the quantity of CDKN1B by transcriptional regulation.
  Evidence (PMID 10783894; Mus musculus, NIH-3T3-A14 cell): AFX transcriptionally activates p27kip1, resulting in increased protein levels.
21. LRRC4 (Leucine-rich repeat-containing protein 4) increases the expression of CDKN1B by transcriptional regulation (indirect).
  Evidence (PMID 25526788; Homo sapiens, brain): LRRC4/NGL-2 can delay the cell cycle in late G1 by increasing the expression of cell cycle inhibitory molecules (p21, p27) and reducing the expression of cell cycle regulatory proteins (CyclinD1, CDK2, CyclinE, CDK4) via the inhibition of K-Ras/c-Raf/ERK/MAPK, PI-3K/AKT/NF- κB, p70S6/PKC and STAT3, and the upregulation of the JNK2/c-Jun/mp53 signaling pathway.
22. MEN1 (Menin) increases the expression of CDKN1B by transcriptional regulation (indirect).
  Evidence (PMID 15640349; Homo sapiens): Menin activates transcription by means of a mechanism involving recruitment of MLL to the p27Kip1 and p18Ink4c promoters and coding regions.
23. AKT (protein family: AKT1, AKT2, AKT3) down-regulates CDKN1B by binding.
  Evidence (PMID 23400686; Homo sapiens): Furthermore, akt promotes cell cycle progression through downregulation of the cyclin dependent kinase inhibitor p27kip1.
24. AKT1 (RAC-alpha serine/threonine-protein kinase) down-regulates CDKN1B by binding.
  Evidence (PMID 23400686; Homo sapiens): Furthermore, akt promotes cell cycle progression through downregulation of the cyclin dependent kinase inhibitor p27kip1.
25. YWHAE (14-3-3 protein epsilon) down-regulates CDKN1B by binding.
  Evidence (PMID 12042314; Homo sapiens): 14-3-3_, 14-3-3_, and 14-3-3_ (but not 14-3-3_ and 14-3-3_) could form a complex with p27kip1 / we discovered that akt-mediated p27kip1phosphorylation directly induces p27kip1binding to 14-3-3 and cytoplasmic localization through phosphorylating the newly identified thr198residue.
26. YWHAH (14-3-3 protein eta) down-regulates CDKN1B by binding.
  Evidence (PMID 12042314; Homo sapiens): 14-3-3_, 14-3-3_, and 14-3-3_ (but not 14-3-3_ and 14-3-3_) could form a complex with p27kip1 / we discovered that akt-mediated p27kip1phosphorylation directly induces p27kip1binding to 14-3-3 and cytoplasmic localization through phosphorylating the newly identified thr198residue.
27. YWHAQ (14-3-3 protein theta) down-regulates CDKN1B by binding.
  Evidence (PMID 12042314; Homo sapiens): 14-3-3_, 14-3-3_, and 14-3-3_ (but not 14-3-3_ and 14-3-3_) could form a complex with p27kip1 / we discovered that akt-mediated p27kip1phosphorylation directly induces p27kip1binding to 14-3-3 and cytoplasmic localization through phosphorylating the newly identified thr198residue.
28. PPM1D (Protein phosphatase 1D) down-regulates the activity of CDKN1B by dephosphorylation at Ser140 (PKTDPSDsQTGLAEQ).
  Evidence (PMID 31959038; Homo sapiens): Increased expression of wildtype WIP1 reduces stability of p27 Kip1 while increased expression of similar amounts of phosphatase-dead WIP1 has no effect on p27 Kip1 protein stability. We demonstrate that wildtype, but not phosphatase-dead WIP1, efficiently dephosphorylates p27 Kip1 Ser140 both in vitro and in cells and that this dephosphorylation is sensitive to the WIP1 specific inhibitor GSK 2830371.
29. ABL1 (Tyrosine-protein kinase ABL1) down-regulates the activity of CDKN1B by phosphorylation at Tyr88 (KGSLPEFyYRPPRPP).
  Evidence (PMID 17254966; in vitro): Lyn and Abl phosphorylate Y88 of p27 in vitro. phosphorylation of Y88 in p27 impaired its ability to inhibit the bound kinase complex
30. ABL1 (Tyrosine-protein kinase ABL1) down-regulates the quantity of CDKN1B by phosphorylation at Tyr88 (KGSLPEFyYRPPRPP).
  Evidence (PMID 17254966; Homo sapiens, HEK-293 cell, HeLa cell): A conserved tyrosine residue (Y88) in the Cdk-binding domain of p27 can be phosphorylated by the Src-family kinase Lyn and the oncogene product BCR-ABL
31. AKT (protein family: AKT1, AKT2, AKT3) down-regulates the activity of CDKN1B by phosphorylation at Thr198 (PGLRRRQt), Thr157 (GIRKRPAtDDSSTQN).
  Evidence (PMID 12042314; Homo sapiens): Because Thr198-phosphorylated p27Kip1 was localized only in the cytoplasm, Akt might promote 14-3-3 binding to p27Kip1 by phosphorylation at Thr198, allowing its cytoplasmic localization and degradation.
  Evidence (PMID 18570873; Homo sapiens): Mtor may promote g1 progression in part through sgk1 activation and deregulate the cell cycle in cancers through both akt- and sgk-mediated p27 t157 phosphorylation and cytoplasmic p27 mislocalization.
32. AKT1 (RAC-alpha serine/threonine-protein kinase) down-regulates CDKN1B by phosphorylation at Thr157 (GIRKRPAtDDSSTQN), Thr198 (PGLRRRQt).
  Evidence (PMID 18570873; Homo sapiens): Mtor may promote g1 progression in part through sgk1 activation and deregulate the cell cycle in cancers through both akt- and sgk-mediated p27 t157 phosphorylation and cytoplasmic p27 mislocalization.
  Evidence (PMID 14967450; Homo sapiens): Furthermore, akt promotes cell cycle progression through downregulation of the cyclin dependent kinase inhibitor p27kip1.
  Evidence (PMID 12042314; Homo sapiens): Because Thr198-phosphorylated p27Kip1 was localized only in the cytoplasm, Akt might promote 14-3-3 binding to p27Kip1 by phosphorylation at Thr198, allowing its cytoplasmic localization and degradation.
33. AKT2 (RAC-beta serine/threonine-protein kinase) down-regulates CDKN1B by phosphorylation at Thr157 (GIRKRPAtDDSSTQN).
  Evidence (PMID 12244303; Homo sapiens, breast cancer cell): Akt-induced t157 phosphorylation causes retention of p27(kip1) in the cytoplasm, precluding p27(kip1)-induced g1 arrest.[__]Thus, cytoplasmic relocalization of p27(kip1), secondary to akt-mediated phosphorylation, is a novel mechanism whereby the growth inhibitory properties of p27(kip1) are functionally inactivated and the proliferation of breast cancer cells is sustained.
34. CDK1 (Cyclin-dependent kinase 1) down-regulates CDKN1B by phosphorylation at Thr187 (NAGSVEQtPKKPGLR).
  Evidence (PMID 10931950; Homo sapiens): Phosphorylation of kip1 on thr-187, by cdk1 and cdk2 leads to protein ubiquitination and proteasomal degradation.
35. CDK16 (Cyclin-dependent kinase 16) down-regulates the quantity of CDKN1B by phosphorylation at Ser10 (NVRVSNGsPSLERMD).
  Evidence (PMID 25205104; Homo sapiens): Experimentally overexpressing PCTAIRE1 in these cells caused p27 Ser10 phosphorylation , and reduced p27 protein levels in a proteasome dependent manner . PCTAIRE1 phosphorylates p27 at Ser 10.
36. CDK16 (Cyclin-dependent kinase 16) destabilizes CDKN1B by phosphorylation at Ser10 (NVRVSNGsPSLERMD).
  Evidence (PMID 25205104; Homo sapiens, HeLa cell): In vitro kinase assays showed PCTAIRE1 phosphorylates p27 at Ser10. PCTAIRE1 silencing modulated Ser10 phosphorylation on p27 and led to its accumulation in cancer cells but not in nontransformed cells. Together our findings reveal an unexpected role for PCTAIRE1 in regulating p27 stability, mitosis, and tumor growth, suggesting PCTAIRE1 as a candidate cancer therapeutic target.
37. CDK2 (Cyclin-dependent kinase 2) down-regulates CDKN1B by phosphorylation at Thr187 (NAGSVEQtPKKPGLR).
  Evidence (PMID 17409098; Homo sapiens): Ubiquitination and subsequent degradation play a critical role in regulating the levels of p27 during cell cycle progression. Here we provide evidence suggesting that both cdk2/e and phosphorylation of thr(187) on p27 are essential for the recognition of p27 by the scf(skp2/cks1) complex, the ubiquitin-protein isopeptide ligase (e3).
38. CDK5 (Cyclin-dependent kinase 5) down-regulates the activity of CDKN1B by phosphorylation at Ser10 (NVRVSNGsPSLERMD), Thr187 (NAGSVEQtPKKPGLR).
  Evidence (PMID 26146988; Homo sapiens): CDK5 knockdown in HEY cells significantly prolonged the half-life of TP53 and p27 Kip1 proteins (XREF_FIG). During neural stem cell differentiation, CDK5 can phosphorylate p27 at Thr187 and at Ser10, promoting neurite outgrowth as neurons differentiate .
  Evidence (PMID 26146988; Homo sapiens): CDK5 knockdown in HEY cells significantly prolonged the half-life of TP53 and p27 Kip1 proteins (XREF_FIG). During neural stem cell differentiation, CDK5 can phosphorylate p27 at Thr187 and at Ser10, promoting neurite outgrowth as neurons differentiate [ xref ].
39. CDK6 (Cyclin-dependent kinase 6) down-regulates CDKN1B by phosphorylation at Thr187 (NAGSVEQtPKKPGLR).
  Evidence (PMID 16160006; Homo sapiens, B-lymphocyte, lymphoma cell): Phosphorylation on thr-187, by cdk2 leads to protein ubiquitination and proteasomal degradationp27(kip1) was phosphorylated by v-cyclin-cdk6 predominantly on ser10, which enhances its cytoplasmic localization. Interestingly, upon reactivation of kshv lytic cycle, v-cyclin-cdk6 phosphorylated p27(kip1) on thr187, which resulted in down-regulation of p27(kip1) protein levels.
40. CDK8 (Cyclin-dependent kinase 8) down-regulates CDKN1B by phosphorylation at Thr187 (NAGSVEQtPKKPGLR).
  Evidence (PMID 25818643; Homo sapiens): As a consequence, CDK8 overexpression promoted p27 degradation, whereas CDK8 knockdown reduced it. We also show that CDK8 promotes phosphorylation of p27 at T187 and then induces p27 ubiquitination and degradation in a Skp2-dependent manner.
41. CHUK (Inhibitor of nuclear factor kappa-B kinase subunit alpha) down-regulates the activity of CDKN1B by phosphorylation at Ser183 (DGSPNAGsVEQTPKK).
  Evidence (PMID 23602409; Homo sapiens): Reduced nuclear p27 was also found in MCF7 human breast cancer cells that were transiently transfected with an IKKalpha expression vector; increased IKKalpha expression resulted in a dose dependent decrease in nuclear p27 and increased cytoplasmic p27 (XREF_FIG). We found that IKKalpha phosphorylates p27 at S183 to cause its nuclear export.
42. CyclinY/CDK16 (complex: CDK16, CCNY) destabilizes CDKN1B by phosphorylation at Ser10 (NVRVSNGsPSLERMD).
  Evidence (PMID 25205104; Homo sapiens, HeLa cell): In vitro kinase assays showed PCTAIRE1 phosphorylates p27 at Ser10. PCTAIRE1 silencing modulated Ser10 phosphorylation on p27 and led to its accumulation in cancer cells but not in nontransformed cells. Together our findings reveal an unexpected role for PCTAIRE1 in regulating p27 stability, mitosis, and tumor growth, suggesting PCTAIRE1 as a candidate cancer therapeutic target.
43. EPHB3 (Ephrin type-B receptor 3) down-regulates the activity of CDKN1B by phosphorylation at Thr187 (NAGSVEQtPKKPGLR).
  Evidence (PMID 10389236; Homo sapiens): In accord with this concept are the findings of Vlach et al. , who have studied point mutants of p27 deficient in their interactions with EK2, and have found that T187 phosphorylation of p27 by EK2 requires an interaction of p27 with the cyclin E subunit, while inhibition of the kinase activity requires an additional interaction with the CDK2 subunit. The question considered here is the theoretical question whether deactivation of p27 by EK2 can produce binary EK2 release, and if so what biochemical kinetic features are required for this behavior.
44. FLT3 (Receptor-type tyrosine-protein kinase FLT3) down-regulates the activity of CDKN1B by phosphorylation at Tyr88 (KGSLPEFyYRPPRPP).
  Evidence (PMID 28522571; Mus musculus, BA/F3 cell): FLT3 and FLT3-ITD phosphorylate and inactivate the cyclin-dependent kinase inhibitor p27 Kip1 in acute myeloid leukemia P27Kip1 (p27) can prevent cell proliferation by inactivating cyclin-dependent kinases. This function is impaired upon phosphorylation of p27 at tyrosine residue 88.
45. Gbeta (protein family: GNB5, GNB3, GNB1, GNB2, GNB4) down-regulates CDKN1B by phosphorylation.
  Evidence (PMID 10931950; Homo sapiens, breast cancer cell; inferred from 70% family members): These data suggest that increased signaling by erbb receptors up-regulates mapk activity, which, in turn, phosphorylates and destabilizes p27, thus contributing to dysregulated cell cycle progression.
46. JAK2 (Tyrosine-protein kinase JAK2) down-regulates the activity of CDKN1B by phosphorylation at Tyr88 (KGSLPEFyYRPPRPP).
  Evidence (PMID 21423214; Homo sapiens): JAK2 phosphorylates tyrosine residue 88 (Y88) of p27(Kip1).
47. LYN (Tyrosine-protein kinase Lyn) down-regulates CDKN1B by phosphorylation at Tyr88 (KGSLPEFyYRPPRPP).
  Evidence (PMID 21423214; Homo sapiens): We previously reported that y88 phosphorylation of p27(kip1) by oncogenic tyrosine kinases impairs p27(kip1)-mediated cdk inhibition, and initiates its ubiquitin-dependent proteasomal degradation.
48. MAPK3 (Mitogen-activated protein kinase 3) down-regulates CDKN1B by phosphorylation at Thr187 (NAGSVEQtPKKPGLR).
  Evidence (PMID 10931950; Homo sapiens, breast cancer cell): These data suggest that increased signaling by erbb receptors up-regulates mapk activity, which, in turn, phosphorylates and destabilizes p27, thus contributing to dysregulated cell cycle progression.
49. PIM (protein family: PIM1, PIM3, PIM2) down-regulates CDKN1B by phosphorylation at Thr157 (GIRKRPAtDDSSTQN).
  Evidence (PMID 18593906; Homo sapiens): We show, herein, that all the pim family members (pim1, pim2, and pim3) bind to and directly phosphorylate the cyclin-dependent kinase inhibitor p27(kip1) at threonine-157 and threonine-198 residues in cells and in vitro.
50. PIM (protein family: PIM1, PIM3, PIM2) down-regulates the activity of CDKN1B by phosphorylation at Thr198 (PGLRRRQt).
  Evidence (PMID 18593906; Homo sapiens): We show, herein, that all the pim family members (pim1, pim2, and pim3) bind to and directly phosphorylate the cyclin-dependent kinase inhibitor p27(kip1) at threonine-157 and threonine-198 residues in cells and in vitro. Pim kinases promote cell cycle progression and tumorigenesis by down-regulating p27(Kip1) expression at both transcriptional and posttranslational levels.
51. PIM1 (Serine/threonine-protein kinase pim-1) down-regulates the activity of CDKN1B by phosphorylation at Thr198 (PGLRRRQt).
  Evidence (PMID 18593906; Homo sapiens): We show, herein, that all the pim family members (pim1, pim2, and pim3) bind to and directly phosphorylate the cyclin-dependent kinase inhibitor p27(kip1) at threonine-157 and threonine-198 residues in cells and in vitro. Pim kinases promote cell cycle progression and tumorigenesis by down-regulating p27(Kip1) expression at both transcriptional and posttranslational levels.
52. PIM1 (Serine/threonine-protein kinase pim-1) down-regulates CDKN1B by phosphorylation at Thr157 (GIRKRPAtDDSSTQN).
  Evidence (PMID 18593906; Homo sapiens): We show, herein, that all the pim family members (pim1, pim2, and pim3) bind to and directly phosphorylate the cyclin-dependent kinase inhibitor p27(kip1) at threonine-157 and threonine-198 residues in cells and in vitro.
53. SGK1 (Serine/threonine-protein kinase Sgk1) down-regulates the activity of CDKN1B by phosphorylation at Thr198 (PGLRRRQt).
  Evidence (PMID 18570873; Homo sapiens): Activated sgk1 and p27 phosphorylation at t157, and both were inhibited by short-term rapamycin treatment and by sgk1 shrna. Akt acts downstream of PI3K to phosphorylate p27 at T157 and T198, leading to impaired nuclear p27 import, p27 accumulation in the cytoplasm, and loss of cyclin E-Cdk2 inhibition
54. SGK1 (Serine/threonine-protein kinase Sgk1) down-regulates CDKN1B by phosphorylation at Thr157 (GIRKRPAtDDSSTQN).
  Evidence (PMID 18570873; Homo sapiens): Activated sgk1 and p27 phosphorylation at t157, and both were inhibited by short-term rapamycin treatment and by sgk1 shrna.
55. SRC (Proto-oncogene tyrosine-protein kinase Src) down-regulates CDKN1B by phosphorylation at Tyr74 (HKPLEGKyEWQEVEK), Tyr88 (KGSLPEFyYRPPRPP), Tyr89 (GSLPEFYyRPPRPPK).
  Evidence (PMID 17254967; Homo sapiens): Src regulates p27 stability through phosphorylation of p27 at tyrosine 74 and tyrosine 88. Our data indicate that phosphorylation by src impairs the cdk2 inhibitory action of p27
56. KPC (complex: RNF123, UBAC1) destabilizes CDKN1B by polyubiquitination.
  Evidence (PMID 15531880; Mus musculus, NIH-3T3 cell): We now describe a previously unidentified E3 complex: KPC (Kip1 ubiquitination-promoting complex), consisting of KPC1 and KPC2. KPC1 contains a RING-finger domain, and KPC2 contains a ubiquitin-like domain and two ubiquitin-associated domains. KPC interacts with and ubiquitinates p27(Kip1) and is localized to the cytoplasm. Overexpression of KPC promoted the degradation of p27(Kip1), whereas a dominant-negative mutant of KPC1 delayed p27(Kip1) degradation. Polyubiquitination activity of KPC was apparent with only Ubc4 or UbcH5A.
57. SCF-SKP2 (complex: SKP1, SKP2, CUL1) destabilizes CDKN1B by polyubiquitination; target modified by phosphorylation:Thr187.
  Evidence (PMID 10375532; in vitro): Isolated SCF(Skp2) contained an E3 ubiquitin ligase activity towards p27. Our data thus suggest that SCF(Skp2) specifically targets p27 for degradation during cell-cycle progression.Immunodepletion of components of the complex - Cul-1, Skp1, or Skp2 - from the extract abolished p27 degradation, while addition of purified SCF(Skp2) to Skp2- depleted extract restored the capacity to degrade p27.
58. RANBP2 (E3 SUMO-protein ligase RanBP2) down-regulates the quantity of CDKN1B by relocalization.
  Evidence (PMID 28882106; Homo sapiens, cholangiocarcinoma cell line): RanBP2 can increase the sumoylation of p27kip1. In our study, the target protein p27kip1 mainly acts as a tumor-suppressor gene in the nucleus, RanBP2 and SUMO1 act as oncogenes by promoting the nuclear-cytoplasmic translocation and debilitate the G1-arrest brought by p27kip1 accumulation in the nucleus.
59. AKT1 (RAC-alpha serine/threonine-protein kinase) represses the expression of CDKN1B by transcriptional regulation (indirect).
  Evidence (PMID 18423396; Homo sapiens): Moreover, expression of p27(kip1), an inhibitor of the cell cycle, was down regulated in an akt1/pkbalpha-specific manner during adipocytedifferentiation.
60. FLT3 (Receptor-type tyrosine-protein kinase FLT3) represses the expression of CDKN1B by transcriptional regulation (indirect).
  Evidence (PMID 14981546; Mus musculus): FLT3-ITD signaling contributes to transcriptional inhibition of p27Kip1 and Bim gene expression
61. FOXO3 (Forkhead box protein O3) represses the expression of CDKN1B by transcriptional regulation (indirect).
  Evidence (PMID 14981546; Mus musculus): Induction of Foxo3a phosphorylation by FLT3-ITD receptors in Ba/F3 cells correlates with the suppression of Foxo-target genes p27Kip1 and the proapoptotic Bcl-2 family member Bim
62. IMPDH2 (Inosine-5'-monophosphate dehydrogenase 2) represses the expression of CDKN1B by transcriptional regulation (indirect).
  Evidence (PMID 30518405; Homo sapiens): We further demonstrated that IMPDH2 overexpression accelerated G1/S phase cell cycle transition by inducing increased expression of cyclin D1 and Ki-67 and downregulation of p21Cip1 and p27Kip1. More importantly, G1/S phase cell cycle transition was triggered by IMPDH2 through activation of AKT activity, downregulation of mTOR and FOXO1 transcriptional activity.
63. MYC (Myc proto-oncogene protein) represses the expression of CDKN1B by transcriptional regulation (indirect).
  Evidence (PMID 11313917; Homo sapiens, breast cancer cell, T-lymphocyte, muscle, smooth muscle): P27(kip1) gene is a target of transcriptional repression by c-myc.
64. CUL1 (Cullin-1) destabilizes CDKN1B by ubiquitination; acting in SCF-betaTRCP.
  Evidence (PMID 12835716; Homo sapiens, leukemia cell): Furthermore, c-myc activation can also promote the degradation of p27kip1 protein by directly activating the cul1 gene, which encodes a critical component of the ubiquitin ligase scfskp2
65. RNF7 (RING-box protein 2) down-regulates the activity of CDKN1B by ubiquitination.
  Evidence (PMID 23136067; Homo sapiens): SAG (Sensitive to Apoptosis Gene), also known as RBX2 (RING box protein 2), ROC2 (Regulator of Cullins 2), or RNF7 (RING Finger Protein 7), was originally cloned in our laboratory as a redox inducible antioxidant protein and later characterized as the second member of the RBX/ROC RING component of the SCF (SKP1-CUL-F-box Proteins) E3 ubiquitin ligase. by forming a complex with other components of the SCF E3 ligase, SAG promotes ubiquitination and degradation of a number of protein substrates, including c-JUN, DEPTOR, HIF-1α, IκBα, NF1, NOXA, p27, and procaspase-3, thus regulating various signaling pathways and biological processes.
66. SCF-SKP2 (complex: SKP1, SKP2, CUL1) destabilizes CDKN1B by ubiquitination; target modified by phosphorylation:Thr187.
  Evidence (PMID 10559916; Homo sapiens, HeLa cell): SKP2 is required for ubiquitin-mediated degradation of the CDK inhibitor p27 We conclude that the stable interaction of p27 with SKP2 is highly specific and dependent upon phosphorylation of p27 on T187.
67. SCF-betaTRCP (complex: SKP1, CUL1, BTRC) down-regulates CDKN1B by ubiquitination.
  Evidence (PMID 12835716; Homo sapiens, leukemia cell): Furthermore, c-myc activation can also promote the degradation of p27kip1 protein by directly activating the cul1 gene, which encodes a critical component of the ubiquitin ligase scfskp2
68. SKP2 (S-phase kinase-associated protein 2) down-regulates CDKN1B by ubiquitination.
  Evidence (PMID 15998794; Homo sapiens): Up-regulation of skp2 by notch signaling enhances proteasome-mediated degradation of the ckis, p27 kip1 and p21 cip1, and causes premature entry into s phase. ;the recognition of p27 by skp2/cks1 of the scfskp2 complex is dictated by cycline/cdk2, providing a high affinity binding site and the phosphorylation of p27 at t187, serving here we provide evidence suggesting that both cdk2/e and phosphorylation of thr(187) on p27 are essential for the recognition of p27 by the scf(skp2/cks1) complex, the ubiquitin-protein isopeptide ligase (e3).
  Evidence (PMID 17409098; Homo sapiens): Up-regulation of skp2 by notch signaling enhances proteasome-mediated degradation of the ckis, p27 kip1 and p21 cip1, and causes premature entry into s phase. ;the recognition of p27 by skp2/cks1 of the scfskp2 complex is dictated by cycline/cdk2, providing a high affinity binding site and the phosphorylation of p27 at t187, serving here we provide evidence suggesting that both cdk2/e and phosphorylation of thr(187) on p27 are essential for the recognition of p27 by the scf(skp2/cks1) complex, the ubiquitin-protein isopeptide ligase (e3).
69. SYVN1 (E3 ubiquitin-protein ligase synoviolin) destabilizes CDKN1B by ubiquitination.
  Evidence (PMID 27417417; Homo sapiens): The E3 ligase activity of Hrd1 is required for p27 kip1 ubiquitination, because co-expression of Hrd1 containing an alanine point mutation at the critical cysteine within the RING E3 ligase region (Hrd1/CA) failed to enhance p27 kip1 ubiquitination (XREF_FIG). Therefore, our study identifies Hrd1 as an E3 ligase of p27 kip1 and establishes that Hrd1 mediated p27 kip1 degradation plays an important role in T-cell immunity.